A KEGG ortholog group

Diseases
- Hereditary spherocytosis (H00230)
- Hereditary elliptocytosis (H00231)

Functional classification
- KEGG Orthology (KO) > Brite Hierarchies > Protein families: signaling and cellular processes > Cytoskeleton proteins
- Cytoskeleton proteins > Eukaryotic cytoskeleton proteins > Actin filaments / Microfilaments > Actin-binding proteins > Cross-linking proteins
- Cytoskeleton proteins > Eukaryotic cytoskeleton proteins > Intermediate filaments > Intermediate filament-binding proteins

This ortholog is spectrin beta, erythrocytic.
KEGG ortholog K27409
Symbol: SPTB

Genes in model organisms
- Homo sapiens (human): SPTB
- Mus musculus (house mouse): Sptb
- Rattus norvegicus (rat): Sptb
- Danio rerio (zebrafish): sptb

Cross-references
- GO: 0008091

References
- Prchal JT et al. Isolation and characterization of cDNA clones for human erythrocyte beta-spectrin. Proc Natl Acad Sci U S A 84:7468-72 (1987) PMID:3478706
